Ligand: G3X977
Organism: Mus musculus

Receptors in cell-cell communication lists:
1. Fcer1a (High affinity immunoglobulin epsilon receptor subunit alpha): listed by OmniPath ligrecextra; PMID 10917520